MNXR162343: Metabolism (Formation/Degradation) of ProHistyr

Reaction: L-histidine (MNXM1107769) + L-proline (MNXM114) + L-tyrosine (MNXM76) = Pro-His-Tyr (MNXM744857) + 2 H2O (WATER)
Mass and charge balanced.
Compounds:
- L-histidine (MNXM1107769; chebi:57595), C6H9N3O2, charge 0, SMILES [NH3+][C@@H](CC1=CNC=N1)C(=O)[O-]
- L-proline (MNXM114; chebi:60039), C5H9NO2, charge 0, SMILES O=C([O-])[C@@H]1CCC[NH2+]1
- L-tyrosine (MNXM76; chebi:58315), C9H11NO3, charge 0, SMILES [NH3+][C@@H](CC1=CC=C(O)C=C1)C(=O)[O-]
- Pro-His-Tyr (MNXM744857; chebi:162373), C20H25N5O5, charge 0, SMILES O=C(O)[C@H](CC1=CC=C(O)C=C1)NC(=O)[C@H](CC1=CN=CN1)NC(=O)[C@@H]1CCCN1
- H2O (WATER; mnx:WATER), H2O, charge 0, SMILES [H]O[H]

The same reaction in each source database:
- BiGG PROHISTYRr (Metabolism (Formation/Degradation) of ProHistyr): H+ + L-Histidine + L-Proline + L-Tyrosine = 2 H2O H2O + Prolyl-Histidyl-Tyrosine
- VMH PROHISTYRr: 2 Water + Prolyl-Histidyl-Tyrosine => h + L-histidine + L-tyrosine + L-proline
